Relations of Homo sapiens 2-Hydroxy-3-methoxyestrone in Recon X, through Pathway Commons
The pairs below are inferred automatically from reactions and complexes. Any citations are for those, not for the pair itself.

2-Hydroxy-3-methoxyestrone is produced from 2-hydroxyestrone [PMID 9380738, 11559542]; S-adenosyl-L-methionine [PMID 9380738, 11559542].
2-Hydroxy-3-methoxyestrone is used to produce 2-hydroxyestrone [PMID 9380738, 11559542]; S-adenosyl-L-methionine [PMID 9380738, 11559542].
2-Hydroxy-3-methoxyestrone reacts with S-adenosyl-L-homocysteine [PMID 9380738, 11559542].